Protein complexes predicted from mass spectrometry experiments, hu.MAP 3.0, confidence level 6 of 6 (1 is the highest)
Organism: Homo sapiens
Each line gives the genes, then the name.

PROC, MGAT2, UQCC5 -> Complex 12681.1
NADK2, TASL, CPNE7 -> Complex 12682.1
TSPAN5, C9orf72, IMMP1L, WDR41, TMEM248 -> Complex 12683.1
WNT9B, ANGPT2, ZZEF1, GAST, HECTD3, EGFL6, FAM81A, CHRDL1, WFDC10A -> Complex 12684.1
KERA, FBXO21, ARSI -> Complex 12685.1
HCK, C1orf74 -> Complex 12686.1
YJEFN3, FAM124A, NBEA -> Complex 12687.1
PPIB, VPS37D, SMR3A -> Complex 12688.1
WDR89, SIGLEC7 -> Complex 12689.1
PPP1R15A, ZNF610, PLEKHA1 -> Complex 12690.1
METTL23, SENP6, ZDBF2, PRPF19 -> Complex 12691.1
MMP2, TIMP2 -> Complex 12692.1
BIN1, CBARP, SHOC2 -> Complex 12693.1
ADSS2, ADSS1, SMYD1 -> Complex 12694.1
CENPX, CHP2, CENPS, FAAP24, CFAP68 -> Complex 12695.1
GOLGA6L6, IGFALS, PTPN13, GOLGA6L2 -> Complex 12696.1
MSR1, COL8A1, LAMC2, IKBIP, PHF23 -> Complex 12697.1
OR8A1, PRSS21 -> Complex 12698.1
ZMPSTE24, ADCK5, IL19 -> Complex 12699.1
RGS5, HTRA2, HBP1, GCG, NMB, SKI, CRIPTO, GNLY, YPEL5, IKZF1, GLIPR1L2, RANBP10, MAEA, ARMC8, GID4, NATD1, ZMYND19, RMND5B, SFRP2, RANBP9, ZCCHC2, WNT10A, IKZF4, WDR26, RMND5A, SPON1, GID8, WARS2, ADAMTS1, TCEAL9, ZNF225, IKZF3, MKLN1, CORO2B, PRG3, INSL6 -> Complex 12700.1
CPLX4, PCDH19, GPR137, SMAD5, IPPK, GPR108 -> Complex 12701.1
FBXW7, CREB3L1, PRR36 -> Complex 12702.1
MUSK, ALPL, SPCS3, SEC11A, CHRNE, HES1, SPCS2, HYAL4, PVRIG, FBXL14, SEC11C, RTN4R, TREM1, TNFRSF10D, ADAM30, SPCS1, WNT6 -> Complex 12703.1
FITM2, NRSN2, CDHR5, GPR52 -> Complex 12704.1
IFRD1, GPR17, DOP1A, STIMATE, RADIL, SACS -> Complex 12705.1
GIP, CRELD2, TMEM130 -> Complex 12706.1
EFCAB14, SNN, GRAMD1B, KCNMB4, GRAMD2A, GRAMD1C, GRAMD2B, TMX1, EXD2 -> Complex 12707.1
ATP1B2, TSPAN31, BCL2L13, MFSD1, ZDHHC7 -> Complex 12708.1
EN2, ISX -> Complex 12709.1
CHN1, PTGDS, CHN2, PARP14, EHBP1 -> Complex 12710.1
HAT1, P04908, KRT18, NASP, HIRA, P62805, P68431, P84243, CACNA1D, SSRP1, RBBP4, CHAF1A, CHAF1B, NPAT, SHPRH, PAN2, PAN3, SPATA1, MMS22L, UBN2, TLK2, CDAN1, PPTC7, IPO4, TONSL, RSF1, CLXN, ETNK1, UBN1, ASF1B, TLK1, CADPS, ASF1A, CDIN1, CABIN1 -> Complex 12711.1
UNC13B, DIRAS1, RAP1GDS1, SLC9A5, TOP1MT, DIRAS2, UNC13A -> Complex 12712.1
PCDH17, FCGR1A, DCBLD1, PCDH12 -> Complex 12713.1
PRC1, HSF2BP, SETDB1, ATF7IP2, ATF7IP, ARL14EP, STRA6, Q9Y6F7 -> Complex 12714.1
CNTN5, ALDH1A2, CA4, OR3A1, ANKRD33 -> Complex 12715.1
CAPN8, CAPNS1, CAPN1, CAPN2, CAST, FNTB, LIX1L, KDM8 -> Complex 12716.1
MAP3K7, UBOX5, ABL1, TAB1, TAB3, TAB2, EMILIN1 -> Complex 12717.1
TLCD2, TEX2, SLC6A20, ATP8A1 -> Complex 12718.1
CHMP1B, CPXCR1, FLCN, FNIP1, ZFYVE19, VTA1, FNIP2 -> Complex 12719.1
UBE4B, OR7A5, OR2G6, GADL1, SLC25A42, UBL7, USP3 -> Complex 12720.1
